Organism: Cupriavidus pinatubonensis (strain JMP 134 / LMG 1197) (Cupriavidus necator (strain JMP 134))

Member: tRNA (guanine-N(7)-)-methyltransferase, gene trmB (Reut_A0758), UniProt Q474P5, EC 2.1.1.33
  guanosine(46) in tRNA + S-adenosyl-L-methionine = N(7)-methylguanosine(46) in tRNA + S-adenosyl-L-homocysteine [RHEA:42708]
  Function: Catalyzes the formation of N(7)-methylguanine at position 46 (m7G46) in tRNA.
  Evidence for the pathway: by sequence model

Pathway: N(7)-methylguanine-tRNA biosynthesis (trna modification) in Cupriavidus pinatubonensis (strain JMP 134 / LMG 1197) (Cupriavidus necator (strain JMP 134)).
